Gja4 (MGI:MGI:95715)
Organism: Mus musculus
Type: Gene Ontology causal activity model

Annotated activities:
- Gja4 acts causally upstream of or within blood vessel development [mutant phenotype: PMID 12435353]